UDP-3-O-(3-hydroxymyristoyl)glucosamine N-acyltransferase
Rhea reaction RHEA:53836 (part 1 of 2)

Enzyme classification: EC 2.3.1.191, UDP-3-O-(3-hydroxymyristoyl)glucosamine N-acyltransferase
Equation: a UDP-3-O-[(3R)-3-hydroxyacyl]-alpha-D-glucosamine + a (3R)-hydroxyacyl-[ACP] = a UDP-2-N,3-O-bis[(3R)-3-hydroxyacyl]-alpha-D-glucosamine + holo-[ACP] + H(+)
Left side:
- a UDP-3-O-[(3R)-3-hydroxyacyl]-alpha-D-glucosamine [UDP-3-O-[(3R)-hydroxyacyl]-α-D-glucosamine(1−)]: CHEBI:137740; formula C18H27N3O18P2R, charge -1; SMILES *[C@@H](O)CC(=O)O[C@@H]1[C@@H]([NH3+])[C@@H](OP(=O)([O-])OP(=O)([O-])OC[C@H]2O[C@@H](n3ccc(=O)[nH]c3=O)[C@H](O)[C@@H]2O)O[C@H](CO)[C@H]1O
- a (3R)-hydroxyacyl-[ACP]: GENERIC:9945; reactive part (3R)-hydroxyacyl-pantetheine-4-phosphorylserine residue (CHEBI:78827)
Right side:
- a UDP-2-N,3-O-bis[(3R)-3-hydroxyacyl]-alpha-D-glucosamine [UDP-2-N,3-O-bis[(3R)-3-hydroxyacyl]-α-D-glucosamine(2−)]: CHEBI:137748; formula C21H29N3O20P2R2, charge -2; SMILES *[C@@H](O)CC(=O)N[C@H]1[C@@H](OP(=O)([O-])OP(=O)([O-])OC[C@H]2O[C@@H](n3ccc(=O)[nH]c3=O)[C@H](O)[C@@H]2O)O[C@H](CO)[C@@H](O)[C@@H]1OC(=O)C[C@@H](*)O
- holo-[ACP]: GENERIC:9685; reactive part O-(pantetheine-4'-phosphoryl)-L-serine residue (CHEBI:64479)
- H(+) [hydron]: CHEBI:15378; formula H, charge 1; SMILES [H+]
Reaction SMILES (left to right): *[C@@H](O)CC(=O)O[C@@H]1[C@@H]([NH3+])[C@@H](OP(=O)([O-])OP(=O)([O-])OC[C@H]2O[C@@H](N3C=CC(=O)NC3=O)[C@H](O)[C@@H]2O)O[C@H](CO)[C@H]1O.*N[C@@H](COP(=O)([O-])OCC(C)(C)[C@@H](O)C(=O)NCCC(=O)NCCSC(=O)C[C@@H](*)O)C(*)=O>>*[C@@H](O)CC(=O)N[C@H]1[C@@H](OP(=O)([O-])OP(=O)([O-])OC[C@H]2O[C@@H](N3C=CC(=O)NC3=O)[C@H](O)[C@@H]2O)O[C@H](CO)[C@@H](O)[C@@H]1OC(=O)C[C@@H](*)O.*N[C@@H](COP(=O)([O-])OCC(C)(C)[C@@H](O)C(=O)NCCC(=O)NCCS)C(*)=O.[H+]
Status: approved, chemically balanced.
Gene Ontology function: GO:0103118 UDP-3-O-[(3R)-3-hydroxyacyl]-glucosamine N-acyltransferase activity
Cross-references: MetaCyc RXN-22482
General form of 1 reaction(s):
- UDP-3-O-[(3R)-3-hydroxytetradecanoyl]-alpha-D-glucosamine + (3R)-hydroxytetradecanoyl-[ACP] = UDP-2-N,3-O-bis[(3R)-3-hydroxytetradecanoyl]-alpha-D-glucosamine + holo-[ACP] + H(+) (RHEA:17817)

Enzymes curated in Swiss-Prot (331 proteins, 317 organisms):
- Escherichia coli (strain K12): lpxD, UDP-3-O-(3-hydroxymyristoyl)glucosamine N-acyltransferase (P21645; experimental; PMID:18422345, PMID:19655786, PMID:8444173)
- Acidovorax ebreus (strain TPSY) (Diaphorobacter sp. (strain TPSY)): lpxD, UDP-3-O-acylglucosamine N-acyltransferase (B9MGM7; by sequence model)
- Acidovorax sp. (strain JS42): lpxD, UDP-3-O-acylglucosamine N-acyltransferase (A1W908; by sequence model)
- Acinetobacter baumannii (strain AB0057): lpxD, UDP-3-O-acylglucosamine N-acyltransferase (B7I9U5; by sequence model)
- Acinetobacter baumannii (strain AB307-0294): lpxD, UDP-3-O-acylglucosamine N-acyltransferase (B7H1U9; by sequence model)
- Acinetobacter baumannii (strain ACICU): lpxD, UDP-3-O-acylglucosamine N-acyltransferase (B2I321; by sequence model)
- Acinetobacter baumannii (strain ATCC 17978 / DSM 105126 / CIP 53.77 / LMG 1025 / NCDC KC755 / 5377): lpxD, UDP-3-O-acylglucosamine N-acyltransferase (A3M650; by sequence model)
- Acinetobacter baumannii (strain AYE): lpxD, UDP-3-O-acylglucosamine N-acyltransferase (B0V6F7; by sequence model)
- Acinetobacter baumannii (strain SDF): lpxD, UDP-3-O-acylglucosamine N-acyltransferase (B0VMV2; by sequence model)
- Acinetobacter baylyi (strain ATCC 33305 / BD413 / ADP1): lpxD, UDP-3-O-acylglucosamine N-acyltransferase (Q6FCG5; by sequence model)
- Aeromonas hydrophila subsp. hydrophila (strain ATCC 7966 / DSM 30187 / BCRC 13018 / CCUG 14551 / JCM 1027 / KCTC 2358 / NCIMB 9240 / NCTC 8049): lpxD, UDP-3-O-acylglucosamine N-acyltransferase (A0KHH3; by sequence model)
- Agrobacterium fabrum (strain C58 / ATCC 33970) (Agrobacterium tumefaciens (strain C58)): lpxD, UDP-3-O-acylglucosamine N-acyltransferase (Q8UFL5; by sequence model)
- Albidiferax ferrireducens (strain ATCC BAA-621 / DSM 15236 / T118) (Rhodoferax ferrireducens): lpxD, UDP-3-O-acylglucosamine N-acyltransferase (Q21WY0; by sequence model)
- Alcanivorax borkumensis (strain ATCC 700651 / DSM 11573 / NCIMB 13689 / SK2): lpxD, UDP-3-O-acylglucosamine N-acyltransferase (Q0VQE7; by sequence model)
- Aliivibrio fischeri (strain ATCC 700601 / ES114) (Vibrio fischeri): lpxD, UDP-3-O-acylglucosamine N-acyltransferase (Q5E3E9; by sequence model)
- Alkalilimnicola ehrlichii (strain ATCC BAA-1101 / DSM 17681 / MLHE-1): lpxD, UDP-3-O-acylglucosamine N-acyltransferase (Q0A526; by sequence model)
- Amoebophilus asiaticus (strain 5a2): lpxD, UDP-3-O-acylglucosamine N-acyltransferase (B3ER76; by sequence model)
- Anaeromyxobacter dehalogenans (strain 2CP-C): lpxD, UDP-3-O-acylglucosamine N-acyltransferase (Q2IPX9; by sequence model)
- Anaeromyxobacter dehalogenans (strain ATCC BAA-258 / DSM 21875 / 2CP-1): lpxD, UDP-3-O-acylglucosamine N-acyltransferase (B8JFW7; by sequence model)
- Anaeromyxobacter sp. (strain Fw109-5): lpxD, UDP-3-O-acylglucosamine N-acyltransferase (A7H9D4; by sequence model)
- Anaeromyxobacter sp. (strain K): lpxD, UDP-3-O-acylglucosamine N-acyltransferase (B4UGV0; by sequence model)
- Aquifex aeolicus (strain VF5): lpxD, UDP-3-O-acylglucosamine N-acyltransferase (O66817; by sequence model)
- Arabidopsis thaliana (Mouse-ear cress): LPXD1, Probable UDP-3-O-acylglucosamine N-acyltransferase 1, mitochondrial (F4JGP6); LPXD2, Probable UDP-3-O-acylglucosamine N-acyltransferase 2, mitochondrial (F4JIP6)
- Aromatoleum aromaticum (strain DSM 19018 / LMG 30748 / EbN1) (Azoarcus sp. (strain EbN1)): lpxD, UDP-3-O-acylglucosamine N-acyltransferase (Q5NZG5; by sequence model)
- Azoarcus olearius: lpxD, UDP-3-O-acylglucosamine N-acyltransferase (A1K6R1; by sequence model)
- Azorhizobium caulinodans (strain ATCC 43989 / DSM 5975 / JCM 20966 / LMG 6465 / NBRC 14845 / NCIMB 13405 / ORS 571): lpxD, UDP-3-O-acylglucosamine N-acyltransferase (A8I485; by sequence model)
- Bacteroides fragilis (strain ATCC 25285 / DSM 2151 / CCUG 4856 / JCM 11019 / LMG 10263 / NCTC 9343 / Onslow / VPI 2553 / EN-2): lpxD, UDP-3-O-acylglucosamine N-acyltransferase (Q5LH14; by sequence model)
- Bacteroides fragilis (strain YCH46): lpxD, UDP-3-O-acylglucosamine N-acyltransferase (Q64XW8; by sequence model)
- Bacteroides thetaiotaomicron (strain ATCC 29148 / DSM 2079 / JCM 5827 / CCUG 10774 / NCTC 10582 / VPI-5482 / E50): lpxD, UDP-3-O-acylglucosamine N-acyltransferase (Q8A014; by sequence model)
- Bartonella henselae (strain ATCC 49882 / DSM 28221 / CCUG 30454 / Houston 1) (Rochalimaea henselae): lpxD, UDP-3-O-acylglucosamine N-acyltransferase (Q8VQ23; by sequence model)
- Bartonella quintana (strain Toulouse) (Rochalimaea quintana): lpxD, UDP-3-O-acylglucosamine N-acyltransferase (Q6G1J4; by sequence model)
- Bartonella tribocorum (strain DSM 28219 / CCUG 45778 / CIP 105476 / IBS 506): lpxD, UDP-3-O-acylglucosamine N-acyltransferase (A9ISM1; by sequence model)
- Blochmanniella floridana: lpxD, UDP-3-O-(3-hydroxymyristoyl)glucosamine N-acyltransferase (Q7VRD6; by sequence model)
- Blochmanniella pennsylvanica (strain BPEN): lpxD, UDP-3-O-(3-hydroxymyristoyl)glucosamine N-acyltransferase (Q493C2; by sequence model)
- Bordetella avium (strain 197N): lpxD, UDP-3-O-acylglucosamine N-acyltransferase (Q2L151; by sequence model)
- Bordetella bronchiseptica (strain ATCC BAA-588 / NCTC 13252 / RB50) (Alcaligenes bronchisepticus): lpxD, UDP-3-O-acylglucosamine N-acyltransferase (Q7WJ84; by sequence model)
- Bordetella parapertussis (strain 12822 / ATCC BAA-587 / NCTC 13253): lpxD, UDP-3-O-acylglucosamine N-acyltransferase (Q7WA50; by sequence model)
- Bordetella pertussis (strain Tohama I / ATCC BAA-589 / NCTC 13251): lpxD, UDP-3-O-acylglucosamine N-acyltransferase (Q7VYC0; by sequence model)
- Bordetella petrii (strain ATCC BAA-461 / DSM 12804 / CCUG 43448 / CIP 107267 / Se-1111R): lpxD, UDP-3-O-acylglucosamine N-acyltransferase (A9INS9; by sequence model)
- Bradyrhizobium diazoefficiens (strain JCM 10833 / BCRC 13528 / IAM 13628 / NBRC 14792 / USDA 110): lpxD, UDP-3-O-acylglucosamine N-acyltransferase (Q89KQ2; by sequence model)
- Bradyrhizobium sp. (strain BTAi1 / ATCC BAA-1182): lpxD, UDP-3-O-acylglucosamine N-acyltransferase (A5EK46; by sequence model)
- Bradyrhizobium sp. (strain ORS 278): lpxD, UDP-3-O-acylglucosamine N-acyltransferase (A4YVF7; by sequence model)
- Brucella abortus (strain 2308): lpxD, UDP-3-O-acylglucosamine N-acyltransferase (Q2YRQ3; by sequence model)
- Brucella abortus (strain S19): lpxD, UDP-3-O-acylglucosamine N-acyltransferase (B2S603; by sequence model)
- Brucella abortus biovar 1 (strain 9-941): lpxD, UDP-3-O-acylglucosamine N-acyltransferase (P0C111; by sequence model)
- Brucella canis (strain ATCC 23365 / NCTC 10854 / RM-666): lpxD, UDP-3-O-acylglucosamine N-acyltransferase (A9M5G6; by sequence model)
- Brucella melitensis biotype 1 (strain ATCC 23456 / CCUG 17765 / NCTC 10094 / 16M): lpxD, UDP-3-O-acylglucosamine N-acyltransferase (P0A3P4; by sequence model)
- Brucella melitensis biotype 2 (strain ATCC 23457): lpxD, UDP-3-O-acylglucosamine N-acyltransferase (C0RJC2; by sequence model)
- Brucella ovis (strain ATCC 25840 / 63/290 / NCTC 10512): lpxD, UDP-3-O-acylglucosamine N-acyltransferase (A5VQS5; by sequence model)
- Brucella suis (strain ATCC 23445 / NCTC 10510): lpxD, UDP-3-O-acylglucosamine N-acyltransferase (B0CGV1; by sequence model)
- Brucella suis biovar 1 (strain 1330): lpxD, UDP-3-O-acylglucosamine N-acyltransferase (P0A3P5; by sequence model)
- Burkholderia ambifaria (strain ATCC BAA-244 / DSM 16087 / CCUG 44356 / LMG 19182 / AMMD) (Burkholderia cepacia (strain AMMD)): lpxD, UDP-3-O-acylglucosamine N-acyltransferase (Q0BE25; by sequence model)
- Burkholderia ambifaria (strain MC40-6): lpxD, UDP-3-O-acylglucosamine N-acyltransferase (B1YS64; by sequence model)
- Burkholderia cenocepacia (strain ATCC BAA-245 / DSM 16553 / LMG 16656 / NCTC 13227 / J2315 / CF5610) (Burkholderia cepacia (strain J2315)): lpxD, UDP-3-O-acylglucosamine N-acyltransferase (B4ECM1; by sequence model)
- Burkholderia cenocepacia (strain HI2424): lpxD, UDP-3-O-acylglucosamine N-acyltransferase (A0K8D3; by sequence model)
- Burkholderia lata (strain ATCC 17760 / DSM 23089 / LMG 22485 / NCIMB 9086 / R18194 / 383): lpxD, UDP-3-O-acylglucosamine N-acyltransferase (Q39F53; by sequence model)
- Burkholderia mallei (strain ATCC 23344): lpxD, UDP-3-O-acylglucosamine N-acyltransferase (Q62JD4; by sequence model)
- Burkholderia mallei (strain NCTC 10229): lpxD, UDP-3-O-acylglucosamine N-acyltransferase (A2SB83; by sequence model)
- Burkholderia mallei (strain NCTC 10247): lpxD, UDP-3-O-acylglucosamine N-acyltransferase (A3MKT2; by sequence model)
- Burkholderia mallei (strain SAVP1): lpxD, UDP-3-O-acylglucosamine N-acyltransferase (A1V558; by sequence model)
- Burkholderia multivorans (strain ATCC 17616 / 249): lpxD, UDP-3-O-acylglucosamine N-acyltransferase (A9AIM4; by sequence model)
- Burkholderia orbicola (strain AU 1054): lpxD, UDP-3-O-acylglucosamine N-acyltransferase (Q1BHH2; by sequence model)
- Burkholderia orbicola (strain MC0-3): lpxD, UDP-3-O-acylglucosamine N-acyltransferase (B1JUE0; by sequence model)
- Burkholderia pseudomallei (strain 1106a): lpxD, UDP-3-O-acylglucosamine N-acyltransferase (A3NWM0; by sequence model)
- Burkholderia pseudomallei (strain 1710b): lpxD, UDP-3-O-acylglucosamine N-acyltransferase (Q3JR39; by sequence model)
- Burkholderia pseudomallei (strain 668): lpxD, UDP-3-O-acylglucosamine N-acyltransferase (A3NAT7; by sequence model)
- Burkholderia pseudomallei (strain K96243): lpxD, UDP-3-O-acylglucosamine N-acyltransferase (Q63T22; by sequence model)
- Burkholderia thailandensis (strain ATCC 700388 / DSM 13276 / CCUG 48851 / CIP 106301 / E264): lpxD, UDP-3-O-acylglucosamine N-acyltransferase (Q2SWY8; by sequence model)
- Burkholderia vietnamiensis (strain G4 / LMG 22486) (Burkholderia cepacia (strain R1808)): lpxD, UDP-3-O-acylglucosamine N-acyltransferase (A4JF65; by sequence model)
- Campylobacter concisus (strain 13826): lpxD, UDP-3-O-acylglucosamine N-acyltransferase (A7ZD79; by sequence model)
- Campylobacter curvus (strain 525.92): lpxD, UDP-3-O-acylglucosamine N-acyltransferase (A7GYD3; by sequence model)
- Campylobacter jejuni (strain RM1221): lpxD, UDP-3-O-acylglucosamine N-acyltransferase (Q5HVJ4; by sequence model)
- Campylobacter jejuni subsp. doylei (strain ATCC BAA-1458 / RM4099 / 269.97): lpxD, UDP-3-O-acylglucosamine N-acyltransferase (A7H3V3; by sequence model)
- Campylobacter jejuni subsp. jejuni serotype O:2 (strain ATCC 700819 / NCTC 11168): lpxD, UDP-3-O-acylglucosamine N-acyltransferase (Q9PHU0; by sequence model)
- Campylobacter lari (strain RM2100 / D67 / ATCC BAA-1060): lpxD, UDP-3-O-acylglucosamine N-acyltransferase (B9KGF3; by sequence model)
- Caulobacter sp. (strain K31): lpxD, UDP-3-O-acylglucosamine N-acyltransferase (B0SZ11; by sequence model)
- Caulobacter vibrioides (strain ATCC 19089 / CIP 103742 / CB 15) (Caulobacter crescentus): lpxD, UDP-3-O-acylglucosamine N-acyltransferase (Q9A713; by sequence model)
- Caulobacter vibrioides (strain NA1000 / CB15N) (Caulobacter crescentus): lpxD, UDP-3-O-acylglucosamine N-acyltransferase (B8GWR3; by sequence model)
- Cellvibrio japonicus (strain Ueda107) (Pseudomonas fluorescens subsp. cellulosa): lpxD, UDP-3-O-acylglucosamine N-acyltransferase (B3PBQ8; by sequence model)
- Chelativorans sp. (strain BNC1): lpxD, UDP-3-O-acylglucosamine N-acyltransferase (Q11IJ0; by sequence model)
- Chlamydia abortus (strain DSM 27085 / S26/3) (Chlamydophila abortus): lpxD, UDP-3-O-acylglucosamine N-acyltransferase (Q5L612; by sequence model)
- Chlamydia caviae (strain ATCC VR-813 / DSM 19441 / 03DC25 / GPIC) (Chlamydophila caviae): lpxD, UDP-3-O-acylglucosamine N-acyltransferase (Q823E0; by sequence model)
- Chlamydia felis (strain Fe/C-56) (Chlamydophila felis): lpxD, UDP-3-O-acylglucosamine N-acyltransferase (Q254I9; by sequence model)
- Chlamydia muridarum (strain MoPn / Nigg): lpxD, UDP-3-O-acylglucosamine N-acyltransferase (Q9PKF1; by sequence model)
- Chlamydia pneumoniae (Chlamydophila pneumoniae): lpxD, UDP-3-O-acylglucosamine N-acyltransferase (Q9Z8N6; by sequence model)
- Chlamydia trachomatis serovar A (strain ATCC VR-571B / DSM 19440 / HAR-13): lpxD, UDP-3-O-acylglucosamine N-acyltransferase (Q3KMB9; by sequence model)
- Chlamydia trachomatis serovar D (strain ATCC VR-885 / DSM 19411 / UW-3/Cx): lpxD, UDP-3-O-acylglucosamine N-acyltransferase (P0CD76)
- Chlamydia trachomatis serovar L2 (strain ATCC VR-902B / DSM 19102 / 434/Bu): lpxD, UDP-3-O-acylglucosamine N-acyltransferase (B0B7F9; by sequence model)
- Chlamydia trachomatis serovar L2b (strain UCH-1/proctitis): lpxD, UDP-3-O-acylglucosamine N-acyltransferase (B0BBM4; by sequence model)
- Chlorobaculum tepidum (strain ATCC 49652 / DSM 12025 / NBRC 103806 / TLS) (Chlorobium tepidum): lpxD, UDP-3-O-acylglucosamine N-acyltransferase (Q8KCQ3; by sequence model)
- Chlorobium chlorochromatii (strain CaD3): lpxD, UDP-3-O-acylglucosamine N-acyltransferase (Q3ARF9; by sequence model)
- Chlorobium luteolum (strain DSM 273 / BCRC 81028 / 2530) (Pelodictyon luteolum): lpxD, UDP-3-O-acylglucosamine N-acyltransferase (Q3B382; by sequence model)
- Christiangramia forsetii (strain DSM 17595 / CGMCC 1.15422 / KT0803) (Gramella forsetii): lpxD, UDP-3-O-acylglucosamine N-acyltransferase (A0M2A1; by sequence model)
- Chromobacterium violaceum (strain ATCC 12472 / DSM 30191 / JCM 1249 / CCUG 213 / NBRC 12614 / NCIMB 9131 / NCTC 9757 / MK): lpxD, UDP-3-O-acylglucosamine N-acyltransferase (Q7NVY4; by sequence model)
- Chromohalobacter israelensis (strain ATCC BAA-138 / DSM 3043 / CIP 106854 / NCIMB 13768 / 1H11) (Chromohalobacter salexigens): lpxD, UDP-3-O-acylglucosamine N-acyltransferase (Q1R023; by sequence model)
- Citrifermentans bemidjiense (strain ATCC BAA-1014 / DSM 16622 / JCM 12645 / Bem) (Geobacter bemidjiensis): lpxD, UDP-3-O-acylglucosamine N-acyltransferase (B5EEW8; by sequence model)
- Colwellia psychrerythraea (strain 34H / ATCC BAA-681) (Vibrio psychroerythus): lpxD, UDP-3-O-acylglucosamine N-acyltransferase (Q485G0; by sequence model)
- Coxiella burnetii (strain CbuG_Q212) (Coxiella burnetii (strain Q212)): lpxD, UDP-3-O-acylglucosamine N-acyltransferase (B6J168; by sequence model)
- Coxiella burnetii (strain CbuK_Q154) (Coxiella burnetii (strain Q154)): lpxD, UDP-3-O-acylglucosamine N-acyltransferase (B6J8K9; by sequence model)
- Coxiella burnetii (strain Dugway 5J108-111): lpxD, UDP-3-O-acylglucosamine N-acyltransferase (A9KC34; by sequence model)
- Coxiella burnetii (strain RSA 331 / Henzerling II): lpxD, UDP-3-O-acylglucosamine N-acyltransferase (A9NC98; by sequence model)
- Coxiella burnetii (strain RSA 493 / Nine Mile phase I): lpxD, UDP-3-O-acylglucosamine N-acyltransferase (Q83DT0; by sequence model)
- Cupriavidus metallidurans (strain ATCC 43123 / DSM 2839 / NBRC 102507 / CH34) (Ralstonia metallidurans): lpxD, UDP-3-O-acylglucosamine N-acyltransferase (Q1LNE8; by sequence model)
- Cupriavidus necator (strain ATCC 17699 / DSM 428 / KCTC 22496 / NCIMB 10442 / H16 / Stanier 337) (Ralstonia eutropha): lpxD, UDP-3-O-acylglucosamine N-acyltransferase (Q0KA26; by sequence model)
- Cupriavidus pinatubonensis (strain JMP 134 / LMG 1197) (Cupriavidus necator (strain JMP 134)): lpxD, UDP-3-O-acylglucosamine N-acyltransferase (Q470E7; by sequence model)
- Cupriavidus taiwanensis (strain DSM 17343 / BCRC 17206 / CCUG 44338 / CIP 107171 / LMG 19424 / R1) (Ralstonia taiwanensis (strain LMG 19424)): lpxD, UDP-3-O-acylglucosamine N-acyltransferase (B3R2A7; by sequence model)
- Cytophaga hutchinsonii (strain ATCC 33406 / DSM 1761 / CIP 103989 / NBRC 15051 / NCIMB 9469 / D465): lpxD, UDP-3-O-acylglucosamine N-acyltransferase (Q11WA1; by sequence model)
- Dechloromonas aromatica (strain RCB): lpxD, UDP-3-O-acylglucosamine N-acyltransferase (Q47F82; by sequence model)
- Delftia acidovorans (strain DSM 14801 / SPH-1): lpxD, UDP-3-O-acylglucosamine N-acyltransferase (A9BMM2; by sequence model)
- Desulfosudis oleivorans (strain DSM 6200 / JCM 39069 / Hxd3) (Desulfococcus oleovorans): lpxD, UDP-3-O-acylglucosamine N-acyltransferase (A8ZYC0; by sequence model)
- Desulfotalea psychrophila (strain LSv54 / DSM 12343): lpxD, UDP-3-O-acylglucosamine N-acyltransferase (Q6AJ06; by sequence model)
- Ectopseudomonas mendocina (strain ymp) (Pseudomonas mendocina): lpxD, UDP-3-O-acylglucosamine N-acyltransferase (A4XWT1; by sequence model)
- Elusimicrobium minutum (strain Pei191): lpxD, UDP-3-O-acylglucosamine N-acyltransferase (B2KAU6; by sequence model)
- Escherichia coli (strain UTI89 / UPEC): lpxD, UDP-3-O-(3-hydroxymyristoyl)glucosamine N-acyltransferase (Q1RG10; by sequence model)
- Escherichia coli O157:H7: lpxD, UDP-3-O-(3-hydroxymyristoyl)glucosamine N-acyltransferase (P65323; by sequence model)
- Escherichia coli O6:H1 (strain CFT073 / ATCC 700928 / UPEC): lpxD, UDP-3-O-(3-hydroxymyristoyl)glucosamine N-acyltransferase (P65322; by sequence model)
- Escherichia coli O6:K15:H31 (strain 536 / UPEC): lpxD, UDP-3-O-(3-hydroxymyristoyl)glucosamine N-acyltransferase (Q0TLF4; by sequence model)
- Francisella tularensis subsp. holarctica (strain FTNF002-00 / FTA): lpxD, UDP-3-O-acylglucosamine N-acyltransferase (A7NAP3; by sequence model)
- Francisella tularensis subsp. holarctica (strain LVS): lpxD2, UDP-3-O-acylglucosamine N-acyltransferase 2 (Q2A4P6; by sequence model); lpxD1, UDP-3-O-acylglucosamine N-acyltransferase 1 (Q2A5L0; by sequence model)
- Francisella tularensis subsp. holarctica (strain OSU18): lpxD2, UDP-3-O-acylglucosamine N-acyltransferase 2 (Q0BN22; by sequence model); lpxD1, UDP-3-O-acylglucosamine N-acyltransferase 1 (Q0BNW4; by sequence model)
- Francisella tularensis subsp. tularensis (strain FSC 198): lpxD2, UDP-3-O-acylglucosamine N-acyltransferase 2 (Q14G52; by sequence model); lpxD1, UDP-3-O-acylglucosamine N-acyltransferase 1 (Q14JF8; by sequence model)
- Francisella tularensis subsp. tularensis (strain SCHU S4 / Schu 4): lpxD2, UDP-3-O-acylglucosamine N-acyltransferase 2 (Q5NEP9; by sequence model); lpxD1, UDP-3-O-acylglucosamine N-acyltransferase 1 (Q5NI06; by sequence model)
- Fusobacterium nucleatum subsp. nucleatum (strain ATCC 25586 / DSM 15643 / BCRC 10681 / CIP 101130 / JCM 8532 / KCTC 2640 / LMG 13131 / VPI 4355): lpxD, UDP-3-O-acylglucosamine N-acyltransferase (Q8R6D9; by sequence model)
- Geobacter metallireducens (strain ATCC 53774 / DSM 7210 / GS-15): lpxD, UDP-3-O-acylglucosamine N-acyltransferase (Q39T44; by sequence model)
- Geobacter sp. (strain M21): lpxD, UDP-3-O-acylglucosamine N-acyltransferase (C6E5B9; by sequence model)
- Geobacter sulfurreducens (strain ATCC 51573 / DSM 12127 / PCA): lpxD, UDP-3-O-acylglucosamine N-acyltransferase (Q74AT5; by sequence model)
- Geotalea daltonii (strain DSM 22248 / JCM 15807 / FRC-32) (Geobacter daltonii): lpxD, UDP-3-O-acylglucosamine N-acyltransferase (B9M8V8; by sequence model)
- Gloeobacter violaceus (strain ATCC 29082 / PCC 7421): lpxD3, UDP-3-O-acylglucosamine N-acyltransferase 3 (Q7NH24; by sequence model); lpxD2, UDP-3-O-acylglucosamine N-acyltransferase 2 (Q7NJ21; by sequence model); lpxD1, UDP-3-O-acylglucosamine N-acyltransferase 1 (Q7NJG8; by sequence model)
- Gloeothece citriformis (strain PCC 7424) (Cyanothece sp. (strain PCC 7424)): lpxD, UDP-3-O-acylglucosamine N-acyltransferase (B7KFG9; by sequence model)
- Granulibacter bethesdensis (strain ATCC BAA-1260 / CGDNIH1): lpxD, UDP-3-O-acylglucosamine N-acyltransferase (Q0BTL2; by sequence model)
- Haemophilus ducreyi (strain 35000HP / ATCC 700724): lpxD, UDP-3-O-acylglucosamine N-acyltransferase (Q7VM24; by sequence model)
- Haemophilus influenzae (strain 86-028NP): lpxD, UDP-3-O-acylglucosamine N-acyltransferase (Q4QLZ4; by sequence model)
- Haemophilus influenzae (strain ATCC 51907 / DSM 11121 / KW20 / Rd): lpxD, UDP-3-O-acylglucosamine N-acyltransferase (P43888; by sequence model)
- Hahella chejuensis (strain KCTC 2396): lpxD, UDP-3-O-acylglucosamine N-acyltransferase (Q2SBQ8; by sequence model)
- Halorhodospira halophila (strain DSM 244 / SL1) (Ectothiorhodospira halophila (strain DSM 244 / SL1)): lpxD, UDP-3-O-acylglucosamine N-acyltransferase (A1WT71; by sequence model)
- Helicobacter hepaticus (strain ATCC 51449 / 3B1): lpxD, UDP-3-O-acylglucosamine N-acyltransferase (Q7VH68; by sequence model)
- Helicobacter pylori (strain ATCC 700392 / 26695) (Campylobacter pylori): lpxD, UDP-3-O-acylglucosamine N-acyltransferase (O24991; by sequence model)
- Helicobacter pylori (strain HPAG1): lpxD, UDP-3-O-acylglucosamine N-acyltransferase (Q1CUW5; by sequence model)
- Helicobacter pylori (strain J99 / ATCC 700824) (Campylobacter pylori J99): lpxD, UDP-3-O-acylglucosamine N-acyltransferase (Q9ZMN6; by sequence model)
- Herminiimonas arsenicoxydans: lpxD, UDP-3-O-acylglucosamine N-acyltransferase (A4G4T1; by sequence model)
- Histophilus somni (strain 129Pt) (Haemophilus somnus): lpxD, UDP-3-O-acylglucosamine N-acyltransferase (Q0I387; by sequence model)
- Hydrogenovibrio crunogenus (strain DSM 25203 / XCL-2) (Thiomicrospira crunogena): lpxD, UDP-3-O-acylglucosamine N-acyltransferase (Q31G52; by sequence model)
- Hyphomonas neptunium (strain ATCC 15444): lpxD, UDP-3-O-acylglucosamine N-acyltransferase (Q0C1B1; by sequence model)
- Idiomarina loihiensis (strain ATCC BAA-735 / DSM 15497 / L2-TR): lpxD, UDP-3-O-acylglucosamine N-acyltransferase (Q5R0Z4; by sequence model)
- Janthinobacterium sp. (strain Marseille) (Minibacterium massiliensis): lpxD, UDP-3-O-acylglucosamine N-acyltransferase (A6SZP1; by sequence model)
- Koribacter versatilis (strain Ellin345): lpxD2, UDP-3-O-acylglucosamine N-acyltransferase 2 (Q1IP54; by sequence model); lpxD1, UDP-3-O-acylglucosamine N-acyltransferase 1 (Q1IQB4; by sequence model)
- Lawsonia intracellularis (strain PHE/MN1-00): lpxD, UDP-3-O-acylglucosamine N-acyltransferase (Q1MPK2; by sequence model)
- Legionella pneumophila (strain Lens): lpxD2, UDP-3-O-acylglucosamine N-acyltransferase 2 (Q5WSK5; by sequence model); lpxD1, UDP-3-O-acylglucosamine N-acyltransferase 1 (Q5X0C0; by sequence model)
- Legionella pneumophila (strain Paris): lpxD2, UDP-3-O-acylglucosamine N-acyltransferase 2 (Q5X0T1; by sequence model); lpxD1, UDP-3-O-acylglucosamine N-acyltransferase 1 (Q5X8X9; by sequence model)
- Legionella pneumophila subsp. pneumophila (strain Philadelphia 1 / ATCC 33152 / DSM 7513): lpxD2, UDP-3-O-acylglucosamine N-acyltransferase 2 (Q5ZRD8; by sequence model); lpxD1, UDP-3-O-acylglucosamine N-acyltransferase 1 (Q5ZZB1; by sequence model)
- Leptospira biflexa serovar Patoc (strain Patoc 1 / ATCC 23582 / Paris): lpxD, UDP-3-O-acylglucosamine N-acyltransferase (B0SKN3; by sequence model)
- Leptospira biflexa serovar Patoc (strain Patoc 1 / Ames): lpxD, UDP-3-O-acylglucosamine N-acyltransferase (B0SCK5; by sequence model)
- Leptothrix cholodnii (strain ATCC 51168 / LMG 8142 / SP-6) (Leptothrix discophora (strain SP-6)): lpxD, UDP-3-O-acylglucosamine N-acyltransferase (B1XXI5; by sequence model)
- Mannheimia succiniciproducens (strain KCTC 0769BP / MBEL55E): lpxD, UDP-3-O-acylglucosamine N-acyltransferase (Q65R81; by sequence model)
- Maricaulis maris (strain MCS10) (Caulobacter maris): lpxD, UDP-3-O-acylglucosamine N-acyltransferase (Q0APV5; by sequence model)
